Organism: Streptococcus pyogenes serotype M6 (strain ATCC BAA-946 / MGAS10394)

Sub-pathway: chorismate from D-erythrose 4-phosphate and phosphoenolpyruvate
Step 2 of 7: 3-dehydroquinate synthase, gene aroB (M6_Spy1316), UniProt Q5XAW2, EC 4.2.3.4
  7-phospho-2-dehydro-3-deoxy-D-arabino-heptonate = 3-dehydroquinate + phosphate [RHEA:21968]
  Cofactors: NAD(+), Co(2+), Zn(2+)
  Location: Cytoplasm
  Function: Catalyzes the conversion of 3-deoxy-D-arabino-heptulosonate 7-phosphate (DAHP) to dehydroquinate (DHQ).
  Evidence for the pathway: by sequence model
Step 3 of 7: 3-dehydroquinate dehydratase, gene aroD (M6_Spy0641), UniProt Q5XCT7, EC 4.2.1.10
  3-dehydroquinate = 3-dehydroshikimate + H2O [RHEA:21096]
  Function: Involved in the third step of the chorismate pathway, which leads to the biosynthesis of aromatic amino acids. Catalyzes the cis-dehydration of 3-dehydroquinate (DHQ) and introduces the first double bond of the aromatic ring to yield 3-dehydroshikimate.
  Evidence for the pathway: by sequence model
Step 4 of 7: Shikimate dehydrogenase (NADP(+)), gene aroE (M6_Spy1321), UniProt Q5XAV7, EC 1.1.1.25
  shikimate + NADP(+) = 3-dehydroshikimate + NADPH + H(+) [RHEA:17737]
  Function: Involved in the biosynthesis of the chorismate, which leads to the biosynthesis of aromatic amino acids. Catalyzes the reversible NADPH linked reduction of 3-dehydroshikimate (DHSA) to yield shikimate (SA).
  Evidence for the pathway: by sequence model
Step 6 of 7: 3-phosphoshikimate 1-carboxyvinyltransferase, gene aroA (M6_Spy1073), UniProt Q5XBK5, EC 2.5.1.19
  3-phosphoshikimate + phosphoenolpyruvate => 5-O-(1-carboxyvinyl)-3-phosphoshikimate + phosphate [RHEA:21256]
  Location: Cytoplasm
  Function: Catalyzes the transfer of the enolpyruvyl moiety of phosphoenolpyruvate (PEP) to the 5-hydroxyl of shikimate-3-phosphate (S3P) to produce enolpyruvyl shikimate-3-phosphate and inorganic phosphate.
  Evidence for the pathway: by sequence model
Step 7 of 7: Chorismate synthase, gene aroC (M6_Spy0642), UniProt Q5XCT6, EC 4.2.3.5
  5-O-(1-carboxyvinyl)-3-phosphoshikimate = chorismate + phosphate [RHEA:21020]
  Cofactors: FMNH2
  Evidence for the pathway: by sequence model

Pathway: chorismate biosynthesis (metabolic intermediate biosynthesis) in Streptococcus pyogenes serotype M6 (strain ATCC BAA-946 / MGAS10394).
